Epigenetic loss of the PIWI/piRNA machinery in human testicular tumorigenesis
Epigenetic loss of the PIWI/piRNA machinery in human testicular tumorigenesis. Humberto J Ferreira, et al. Epigenetics. 2014 Jan 1;9(1):113-118. PMC3928173, F4

Figure 4. A model for the PIWI/piRNA pathway in germline cells and its disruption in testicular tumors. piRNAs are small non-coding RNAs that are mainly transcribed as single-stranded intergenic RNAs from well-conserved mono- and bi-directional clusters of repetitive elements. These piRNA precursors translocate into the cytoplasm, where they mature into functional piRNAs. The PIWI proteins catalyze a self-amplification loop, “ping-pong” cycle. Their incorporation into the PIWI ribonucleoprotein (piRNP) complex targets repetitive elements through target degradation and epigenetic silencing. In testicular cancer types, piRNA biogenesis and function are disrupted by DNA hypermethylation mediated transcriptional silencing of PIWI-proteins, leading to the expression of germline transposons.

Possible Homo sapiens genes, matched automatically to the figure's text: PIWIL1, PIWIL2, PIWIL4, TDRD1
